Tetrabenazine
Mus musculus, Comparative Toxicogenomics Database, MeSH D013747

Tetrabenazine results in decreased activity of protein:
- Slc18a2 (PMID 19616025)
